2-oxo-3-(5-oxofuran-2-ylidene)propanoate lactonase
Rhea reaction RHEA:33967

Enzyme classification: EC 3.1.1.91, 2-oxo-3-(5-oxofuran-2-ylidene)propanoate lactonase
Equation: 2-oxo-3-(5-oxofuran-2-ylidene)propanoate + H2O = 3-maleylpyruvate + H(+)
Left side:
- 2-oxo-3-(5-oxofuran-2-ylidene)propanoate: CHEBI:65081; formula C7H3O5, charge -1; SMILES O=C1C=C/C(=C/C(=O)C(=O)[O-])O1
- H2O [water]: CHEBI:15377; formula H2O, charge 0; SMILES O
Right side:
- 3-maleylpyruvate [3-maleylpyruvate(2−)]: CHEBI:16727; formula C7H4O6, charge -2; SMILES O=C([O-])/C=C\C(=O)CC(=O)C(=O)[O-]
- H(+) [hydron]: CHEBI:15378; formula H, charge 1; SMILES [H+]
Reaction SMILES (left to right): O=C1C=C/C(=C/C(=O)C(=O)[O-])O1.[H]O[H]>>O=C([O-])/C=C\C(=O)CC(=O)C(=O)[O-].[H+]
Status: approved, chemically balanced.
Gene Ontology function: GO:0102355 2-oxo-3-(5-oxofuran-2-ylidene)propanoate lactonase activity
Cross-references: MetaCyc RXN-13371; KEGG R10135

Enzymes curated in Swiss-Prot (1 proteins, 1 organisms):
- Bradyrhizobium sp: naaC, Probable 2-oxo-3-(5-oxofuran-2-ylidene)propanoate lactonase (F8QQ74)

Literature: PMID:21498645
